MNXR133562: L-arabinitol 4-dehydrogenase

Reaction: NADH + D-allulose + H(+) = D-sorbitol-(13)C6 + NAD(+)
Mass and charge balanced.
Compounds:
- NADH (MNXM10; chebi:57945), C21H27N7O14P2, charge -2, SMILES NC(=O)C1=CN([C@@H]2O[C@H](COP(=O)([O-])OP(=O)([O-])OC[C@H]3O[C@@H](N4C=NC5=C4N=CN=C5N)[C@H](O)[C@@H]3O)[C@@H](O)[C@H]2O)C=CC1
- D-allulose (MNXM1372106; chebi:27605), C6H12O6, charge 0, SMILES O=C(CO)[C@H](O)[C@H](O)[C@H](O)CO
- H(+) (MNXM1; mnx:PROTON), H, charge 1, SMILES [H+]
- D-sorbitol-(13)C6 (MNXM151930; chebi:138264), C6H14O6, charge 0, SMILES OC[C@@H](O)[C@@H](O)[C@@H](O)[C@@H](O)CO
- NAD(+) (MNXM8; chebi:57540), C21H26N7O14P2, charge -1, SMILES NC(=O)C1=CC=C[N+]([C@@H]2O[C@H](COP(=O)([O-])OP(=O)([O-])OC[C@H]3O[C@@H](N4C=NC5=C4N=CN=C5N)[C@H](O)[C@@H]3O)[C@@H](O)[C@H]2O)=C1
EC numbers: 1.1.1.12 (L-arabinitol 4-dehydrogenase); 1.1.1.14 (L-iditol 2-dehydrogenase)

The same reaction in each source database:
- SABIO-RK 7938: NAD+ + D-Allitol = NADH + H+ + D-Psicose
